Selplg (MGI:MGI:106689)
GO-CAM causal activity model. Organism: Mus musculus.

Annotated activities:
- Selplg acts causally upstream of or within leukocyte tethering or rolling (occurs in mesenteric vein; occurs in branched duct epithelial cell) [mutant phenotype: PMID 15956287]
- Selplg has protein binding; input Siglec1 [physical interaction: PMID 11238599]